Organism: Homo sapiens
Source: DIANA-TarBase

Experimentally supported targets (280):
AAK1, ABI1, ABL2, ABT1, ACTG1, ACTR3, ADAR, AFF4, AKAP10, ANKIB1, ANLN, AREL1, ARF6, ARFGEF2, ATAD1, ATF7IP, ATL3, ATP11B, ATP13A3, ATXN7L3B, B2M, B4GALT3, BCOR, BNIP3, BTG3,
C2orf15, C5orf15, CALU, CAMSAP1, CAPRIN1, CASP7, CBX5, CBX7, CCL4, CCND1, CCNH, CCP110, CCSAP, CD109, CD80, CD82, CD84, CDK12, CDK13, CELF1, CHD9, CHSY1, CLCC1, CLOCK, CNEP1R1,
CNOT1, CNOT8, CRLS1, CRY2, CSDE1, CWC22, CXCL3, CYSLTR1, DIMT1, DNAJB4, DTL, DUSP2, DYRK3, EDEM3, EFCAB14, EGLN3, EIF4G3, ELOVL5, ENPP1, EP300, EPAS1, EPC2, ERI1, FAM217B, FAM91A1,
FER, FOXK1, FRMD6, FRS2, FRYL, GABPB1, GGA2, GIGYF2, GLO1, GM2A, GPCPD1, GPI, GPR65, GSPT2, GTF2A1, HARS2, HDAC3, HDLBP, HELZ, HERPUD1, HMGCLL1, HMGCS1, HNF1B, HOMER2, HSP90B1,
IDS, IER3, IFIT5, IGF2BP3, IGFLR1, IRF4, IRF9, ITGAV, KIF5B, KLHL15, KLHL20, KLHL42, KMT2A, LAPTM4A, LATS1, LRP12, LRR1, LZIC, MACF1, MACIR, MAML1, MAN1A1, MAN1A2, MAP3K8, MAP9,
MAPK1, MCM4, MED17, MFSD8, MIB1, MLH3, MMAA, MMGT1, MMUT, MTDH, MTMR12, MTR, MYO5A, NAMPT, NANP, NCAPG, NFE2L2, NFYC, NPAT, NRDC, NSUN6, NUP43, NUP58, NXPE3, OLFM4,
OSMR, OTUD4, PANK3, PBRM1, PDE4B, PDZD2, PELI1, PELO, PFDN2, PGD, PGM2, PHF10, PHF12, PHLDA1, PIK3C2B, PLAG1, PLEK, PNISR, POU2F1, PPTC7, PRKDC, PRP4K, PRRG4, PRUNE2, PTBP1,
PTEN, PTP4A1, PTPN4, RAB21, RAPGEF2, RASA1, RASSF8, RBM27, RESF1, RFX7, RGMB, RHOBTB3, RICTOR, RIMOC1, RMND5A, RNH1, RORA, RRM2B, RSF1, RUFY2, SC5D, SEL1L3, SETD7, SH2B3, SH3GLB1,
SHROOM3, SLC16A7, SLC25A3, SLC25A32, SLC25A38, SLC35E2B, SLC36A1, SLC38A2, SLC41A2, SMAD9, SMARCA1, SNX13, SOS1, SOWAHC, SPPL2A, SPPL3, SQLE, SRSF6, SSH1, ST8SIA4, STK35, STK38, STK39, SUCO, SURF4,
SUZ12, TAOK1, TDG, TEF, TENT4B, TGDS, TICRR, TMOD3, TNFSF13B, TNIP2, TNRC6A, TNRC6B, TRIP12, TRMT9B, TRUB1, TSPAN14, TSPYL1, TTC17, U2SURP, UBE2A, UBE2J1, UBE4A, UBR5, UBTD2, ULK1,
UNKL, USP34, UTRN, VAPA, VHL, VPS13D, WDR47, XPOT, XRN1, YES1, YLPM1, YOD1, YY1, ZC3H12C, ZCCHC8, ZDHHC3, ZFAND5, ZFP36, ZFP36L1, ZFP91, ZFYVE21, ZKSCAN1, ZNF148, ZNF254, ZNF267,
ZNF430, ZNF644, ZNF689, ZNF708, ZYG11B

microRNA: hsa-miR-142-5p
